Reaction: fa12coa + 1-anteisoheptadecanoyl-sn-glycerol 3-phosphate = 1,2-dianteisoheptadecanoyl-sn-glycerol 3-phosphate + CoA
Not balanced or not checked.
Compounds:
- fa12coa (MNXM5742; seedM:cpd11434)
- 1-anteisoheptadecanoyl-sn-glycerol 3-phosphate (MNXM9603; seedM:cpd15672)
- 1,2-dianteisoheptadecanoyl-sn-glycerol 3-phosphate (MNXM6573; seedM:cpd15678)
- CoA (MNXM727276; chebi:57287), C21H32N7O16P3S, charge -4, SMILES CC(C)(COP(=O)([O-])OP(=O)([O-])OC[C@H]1O[C@@H](N2C=NC3=C2N=CN=C3N)[C@H](O)[C@@H]1OP(=O)([O-])[O-])[C@@H](O)C(=O)NCCC(=O)NCCS

The same reaction in each source database:
- ModelSEED: fa12coa + 1-anteisoheptadecanoyl-sn-glycerol 3-phosphate = CoA + H+ + 1,2-dianteisoheptadecanoyl-sn-glycerol 3-phosphate

Names: anteisoheptadecanoyl-1-acylglycerol-3-phosphate O-acyltransferase; 1-acylglycerol-3-phosphate O-acyltransferase
EC numbers: 2.3.1.51 (1-acylglycerol-3-phosphate O-acyltransferase)
Source identifiers: ModelSEED rxn10215
MetaNetX MNXR136211
